BioModels MODEL1112100000: Jönsson2005_WUSCHELexpression_ShootApicalMeristem (part 9 of 29)

Publication: PMID 15961462

This is a Systems Biology Markup Language (SBML) file, generated by MathSBML 2.5.13 (4 May 2006) 13-May-2006 20:05:11.205513. SBML is a form of XML, and most XML files will not display properly in an internet browser. To view the contents of an XML file use the "Page Source" or equivalent button on you browser.

735. Production of Y in Cell 229: Layer 1 Specifc Protein in Cell 229 [Cell 229] => Diffusible Wuschel Inhibitor in Cell 229 [Cell 229]
   rate = ky * L1SP_229
736. Production of Y in Cell 230: Layer 1 Specifc Protein in Cell 230 [Cell 230] => Diffusible Wuschel Inhibitor in Cell 230 [Cell 230]
   rate = ky * L1SP_230
737. Production of Y in Cell 231: Layer 1 Specifc Protein in Cell 231 [Cell 231] => Diffusible Wuschel Inhibitor in Cell 231 [Cell 231]
   rate = ky * L1SP_231
738. Production of Y in Cell 232: Layer 1 Specifc Protein in Cell 232 [Cell 232] => Diffusible Wuschel Inhibitor in Cell 232 [Cell 232]
   rate = ky * L1SP_232
739. Production of Y in Cell 233: Layer 1 Specifc Protein in Cell 233 [Cell 233] => Diffusible Wuschel Inhibitor in Cell 233 [Cell 233]
   rate = ky * L1SP_233
740. Production of Y in Cell 234: Layer 1 Specifc Protein in Cell 234 [Cell 234] => Diffusible Wuschel Inhibitor in Cell 234 [Cell 234]
   rate = ky * L1SP_234
741. Production of Y in Cell 235: Layer 1 Specifc Protein in Cell 235 [Cell 235] => Diffusible Wuschel Inhibitor in Cell 235 [Cell 235]
   rate = ky * L1SP_235
742. Production of Y in Cell 236: Layer 1 Specifc Protein in Cell 236 [Cell 236] => Diffusible Wuschel Inhibitor in Cell 236 [Cell 236]
   rate = ky * L1SP_236
743. Production of Y in Cell 237: Layer 1 Specifc Protein in Cell 237 [Cell 237] => Diffusible Wuschel Inhibitor in Cell 237 [Cell 237]
   rate = ky * L1SP_237
744. Production of Y in Cell 238: Layer 1 Specifc Protein in Cell 238 [Cell 238] => Diffusible Wuschel Inhibitor in Cell 238 [Cell 238]
   rate = ky * L1SP_238
745. Production of Y in Cell 239: Layer 1 Specifc Protein in Cell 239 [Cell 239] => Diffusible Wuschel Inhibitor in Cell 239 [Cell 239]
   rate = ky * L1SP_239
746. Production of Y in Cell 240: Layer 1 Specifc Protein in Cell 240 [Cell 240] => Diffusible Wuschel Inhibitor in Cell 240 [Cell 240]
   rate = ky * L1SP_240
747. Production of Y in Cell 241: Layer 1 Specifc Protein in Cell 241 [Cell 241] => Diffusible Wuschel Inhibitor in Cell 241 [Cell 241]
   rate = ky * L1SP_241
748. Production of Y in Cell 242: Layer 1 Specifc Protein in Cell 242 [Cell 242] => Diffusible Wuschel Inhibitor in Cell 242 [Cell 242]
   rate = ky * L1SP_242
749. Production of Y in Cell 243: Layer 1 Specifc Protein in Cell 243 [Cell 243] => Diffusible Wuschel Inhibitor in Cell 243 [Cell 243]
   rate = ky * L1SP_243
750. Production of Y in Cell 244: Layer 1 Specifc Protein in Cell 244 [Cell 244] => Diffusible Wuschel Inhibitor in Cell 244 [Cell 244]
   rate = ky * L1SP_244
751. Production of Y in Cell 245: Layer 1 Specifc Protein in Cell 245 [Cell 245] => Diffusible Wuschel Inhibitor in Cell 245 [Cell 245]
   rate = ky * L1SP_245
752. Production of Y in Cell 246: Layer 1 Specifc Protein in Cell 246 [Cell 246] => Diffusible Wuschel Inhibitor in Cell 246 [Cell 246]
   rate = ky * L1SP_246
753. Production of Y in Cell 247: Layer 1 Specifc Protein in Cell 247 [Cell 247] => Diffusible Wuschel Inhibitor in Cell 247 [Cell 247]
   rate = ky * L1SP_247
754. Production of Y in Cell 248: Layer 1 Specifc Protein in Cell 248 [Cell 248] => Diffusible Wuschel Inhibitor in Cell 248 [Cell 248]
   rate = ky * L1SP_248
755. Production of Y in Cell 249: Layer 1 Specifc Protein in Cell 249 [Cell 249] => Diffusible Wuschel Inhibitor in Cell 249 [Cell 249]
   rate = ky * L1SP_249
756. Production of Y in Cell 250: Layer 1 Specifc Protein in Cell 250 [Cell 250] => Diffusible Wuschel Inhibitor in Cell 250 [Cell 250]
   rate = ky * L1SP_250
757. Production of Y in Cell 251: Layer 1 Specifc Protein in Cell 251 [Cell 251] => Diffusible Wuschel Inhibitor in Cell 251 [Cell 251]
   rate = ky * L1SP_251
758. Production of Y in Cell 252: Layer 1 Specifc Protein in Cell 252 [Cell 252] => Diffusible Wuschel Inhibitor in Cell 252 [Cell 252]
   rate = ky * L1SP_252
759. Production of Y in Cell 253: Layer 1 Specifc Protein in Cell 253 [Cell 253] => Diffusible Wuschel Inhibitor in Cell 253 [Cell 253]
   rate = ky * L1SP_253
760. Removal of Y in Cell 1: Diffusible Wuschel Inhibitor in Cell 1 [Cell 1] => (nothing)
   rate = dy * Y_1
761. Removal of Y in Cell 2: Diffusible Wuschel Inhibitor in Cell 2 [Cell 2] => (nothing)
   rate = dy * Y_2
762. Removal of Y in Cell 3: Diffusible Wuschel Inhibitor in Cell 3 [Cell 3] => (nothing)
   rate = dy * Y_3
763. Removal of Y in Cell 4: Diffusible Wuschel Inhibitor in Cell 4 [Cell 4] => (nothing)
   rate = dy * Y_4
764. Removal of Y in Cell 5: Diffusible Wuschel Inhibitor in Cell 5 [Cell 5] => (nothing)
   rate = dy * Y_5
765. Removal of Y in Cell 6: Diffusible Wuschel Inhibitor in Cell 6 [Cell 6] => (nothing)
   rate = dy * Y_6
766. Removal of Y in Cell 7: Diffusible Wuschel Inhibitor in Cell 7 [Cell 7] => (nothing)
   rate = dy * Y_7
767. Removal of Y in Cell 8: Diffusible Wuschel Inhibitor in Cell 8 [Cell 8] => (nothing)
   rate = dy * Y_8
768. Removal of Y in Cell 9: Diffusible Wuschel Inhibitor in Cell 9 [Cell 9] => (nothing)
   rate = dy * Y_9
769. Removal of Y in Cell 10: Diffusible Wuschel Inhibitor in Cell 10 [Cell 10] => (nothing)
   rate = dy * Y_10
770. Removal of Y in Cell 11: Diffusible Wuschel Inhibitor in Cell 11 [Cell 11] => (nothing)
   rate = dy * Y_11
771. Removal of Y in Cell 12: Diffusible Wuschel Inhibitor in Cell 12 [Cell 12] => (nothing)
   rate = dy * Y_12
772. Removal of Y in Cell 13: Diffusible Wuschel Inhibitor in Cell 13 [Cell 13] => (nothing)
   rate = dy * Y_13
773. Removal of Y in Cell 14: Diffusible Wuschel Inhibitor in Cell 14 [Cell 14] => (nothing)
   rate = dy * Y_14
774. Removal of Y in Cell 15: Diffusible Wuschel Inhibitor in Cell 15 [Cell 15] => (nothing)
   rate = dy * Y_15
775. Removal of Y in Cell 16: Diffusible Wuschel Inhibitor in Cell 16 [Cell 16] => (nothing)
   rate = dy * Y_16
776. Removal of Y in Cell 17: Diffusible Wuschel Inhibitor in Cell 17 [Cell 17] => (nothing)
   rate = dy * Y_17
777. Removal of Y in Cell 18: Diffusible Wuschel Inhibitor in Cell 18 [Cell 18] => (nothing)
   rate = dy * Y_18
778. Removal of Y in Cell 19: Diffusible Wuschel Inhibitor in Cell 19 [Cell 19] => (nothing)
   rate = dy * Y_19
779. Removal of Y in Cell 20: Diffusible Wuschel Inhibitor in Cell 20 [Cell 20] => (nothing)
   rate = dy * Y_20
780. Removal of Y in Cell 21: Diffusible Wuschel Inhibitor in Cell 21 [Cell 21] => (nothing)
   rate = dy * Y_21
781. Removal of Y in Cell 22: Diffusible Wuschel Inhibitor in Cell 22 [Cell 22] => (nothing)
   rate = dy * Y_22
782. Removal of Y in Cell 23: Diffusible Wuschel Inhibitor in Cell 23 [Cell 23] => (nothing)
   rate = dy * Y_23
783. Removal of Y in Cell 24: Diffusible Wuschel Inhibitor in Cell 24 [Cell 24] => (nothing)
   rate = dy * Y_24
784. Removal of Y in Cell 25: Diffusible Wuschel Inhibitor in Cell 25 [Cell 25] => (nothing)
   rate = dy * Y_25
785. Removal of Y in Cell 26: Diffusible Wuschel Inhibitor in Cell 26 [Cell 26] => (nothing)
   rate = dy * Y_26
786. Removal of Y in Cell 27: Diffusible Wuschel Inhibitor in Cell 27 [Cell 27] => (nothing)
   rate = dy * Y_27
787. Removal of Y in Cell 28: Diffusible Wuschel Inhibitor in Cell 28 [Cell 28] => (nothing)
   rate = dy * Y_28
788. Removal of Y in Cell 29: Diffusible Wuschel Inhibitor in Cell 29 [Cell 29] => (nothing)
   rate = dy * Y_29
789. Removal of Y in Cell 30: Diffusible Wuschel Inhibitor in Cell 30 [Cell 30] => (nothing)
   rate = dy * Y_30
790. Removal of Y in Cell 31: Diffusible Wuschel Inhibitor in Cell 31 [Cell 31] => (nothing)
   rate = dy * Y_31
791. Removal of Y in Cell 32: Diffusible Wuschel Inhibitor in Cell 32 [Cell 32] => (nothing)
   rate = dy * Y_32
792. Removal of Y in Cell 33: Diffusible Wuschel Inhibitor in Cell 33 [Cell 33] => (nothing)
   rate = dy * Y_33
793. Removal of Y in Cell 34: Diffusible Wuschel Inhibitor in Cell 34 [Cell 34] => (nothing)
   rate = dy * Y_34
794. Removal of Y in Cell 35: Diffusible Wuschel Inhibitor in Cell 35 [Cell 35] => (nothing)
   rate = dy * Y_35
795. Removal of Y in Cell 36: Diffusible Wuschel Inhibitor in Cell 36 [Cell 36] => (nothing)
   rate = dy * Y_36
796. Removal of Y in Cell 37: Diffusible Wuschel Inhibitor in Cell 37 [Cell 37] => (nothing)
   rate = dy * Y_37
797. Removal of Y in Cell 38: Diffusible Wuschel Inhibitor in Cell 38 [Cell 38] => (nothing)
   rate = dy * Y_38
798. Removal of Y in Cell 39: Diffusible Wuschel Inhibitor in Cell 39 [Cell 39] => (nothing)
   rate = dy * Y_39
799. Removal of Y in Cell 40: Diffusible Wuschel Inhibitor in Cell 40 [Cell 40] => (nothing)
   rate = dy * Y_40
800. Removal of Y in Cell 41: Diffusible Wuschel Inhibitor in Cell 41 [Cell 41] => (nothing)
   rate = dy * Y_41
801. Removal of Y in Cell 42: Diffusible Wuschel Inhibitor in Cell 42 [Cell 42] => (nothing)
   rate = dy * Y_42
802. Removal of Y in Cell 43: Diffusible Wuschel Inhibitor in Cell 43 [Cell 43] => (nothing)
   rate = dy * Y_43
803. Removal of Y in Cell 44: Diffusible Wuschel Inhibitor in Cell 44 [Cell 44] => (nothing)
   rate = dy * Y_44
804. Removal of Y in Cell 45: Diffusible Wuschel Inhibitor in Cell 45 [Cell 45] => (nothing)
   rate = dy * Y_45
805. Removal of Y in Cell 46: Diffusible Wuschel Inhibitor in Cell 46 [Cell 46] => (nothing)
   rate = dy * Y_46
806. Removal of Y in Cell 47: Diffusible Wuschel Inhibitor in Cell 47 [Cell 47] => (nothing)
   rate = dy * Y_47
807. Removal of Y in Cell 48: Diffusible Wuschel Inhibitor in Cell 48 [Cell 48] => (nothing)
   rate = dy * Y_48
808. Removal of Y in Cell 49: Diffusible Wuschel Inhibitor in Cell 49 [Cell 49] => (nothing)
   rate = dy * Y_49
809. Removal of Y in Cell 50: Diffusible Wuschel Inhibitor in Cell 50 [Cell 50] => (nothing)
   rate = dy * Y_50
810. Removal of Y in Cell 51: Diffusible Wuschel Inhibitor in Cell 51 [Cell 51] => (nothing)
   rate = dy * Y_51
811. Removal of Y in Cell 52: Diffusible Wuschel Inhibitor in Cell 52 [Cell 52] => (nothing)
   rate = dy * Y_52
812. Removal of Y in Cell 53: Diffusible Wuschel Inhibitor in Cell 53 [Cell 53] => (nothing)
   rate = dy * Y_53
813. Removal of Y in Cell 54: Diffusible Wuschel Inhibitor in Cell 54 [Cell 54] => (nothing)
   rate = dy * Y_54
814. Removal of Y in Cell 55: Diffusible Wuschel Inhibitor in Cell 55 [Cell 55] => (nothing)
   rate = dy * Y_55
815. Removal of Y in Cell 56: Diffusible Wuschel Inhibitor in Cell 56 [Cell 56] => (nothing)
   rate = dy * Y_56
816. Removal of Y in Cell 57: Diffusible Wuschel Inhibitor in Cell 57 [Cell 57] => (nothing)
   rate = dy * Y_57
817. Removal of Y in Cell 58: Diffusible Wuschel Inhibitor in Cell 58 [Cell 58] => (nothing)
   rate = dy * Y_58
818. Removal of Y in Cell 59: Diffusible Wuschel Inhibitor in Cell 59 [Cell 59] => (nothing)
   rate = dy * Y_59
819. Removal of Y in Cell 60: Diffusible Wuschel Inhibitor in Cell 60 [Cell 60] => (nothing)
   rate = dy * Y_60
820. Removal of Y in Cell 61: Diffusible Wuschel Inhibitor in Cell 61 [Cell 61] => (nothing)
   rate = dy * Y_61
821. Removal of Y in Cell 62: Diffusible Wuschel Inhibitor in Cell 62 [Cell 62] => (nothing)
   rate = dy * Y_62
822. Removal of Y in Cell 63: Diffusible Wuschel Inhibitor in Cell 63 [Cell 63] => (nothing)
   rate = dy * Y_63
823. Removal of Y in Cell 64: Diffusible Wuschel Inhibitor in Cell 64 [Cell 64] => (nothing)
   rate = dy * Y_64
824. Removal of Y in Cell 65: Diffusible Wuschel Inhibitor in Cell 65 [Cell 65] => (nothing)
   rate = dy * Y_65
825. Removal of Y in Cell 66: Diffusible Wuschel Inhibitor in Cell 66 [Cell 66] => (nothing)
   rate = dy * Y_66
826. Removal of Y in Cell 67: Diffusible Wuschel Inhibitor in Cell 67 [Cell 67] => (nothing)
   rate = dy * Y_67
827. Removal of Y in Cell 68: Diffusible Wuschel Inhibitor in Cell 68 [Cell 68] => (nothing)
   rate = dy * Y_68
828. Removal of Y in Cell 69: Diffusible Wuschel Inhibitor in Cell 69 [Cell 69] => (nothing)
   rate = dy * Y_69
829. Removal of Y in Cell 70: Diffusible Wuschel Inhibitor in Cell 70 [Cell 70] => (nothing)
   rate = dy * Y_70
830. Removal of Y in Cell 71: Diffusible Wuschel Inhibitor in Cell 71 [Cell 71] => (nothing)
   rate = dy * Y_71
831. Removal of Y in Cell 72: Diffusible Wuschel Inhibitor in Cell 72 [Cell 72] => (nothing)
   rate = dy * Y_72
832. Removal of Y in Cell 73: Diffusible Wuschel Inhibitor in Cell 73 [Cell 73] => (nothing)
   rate = dy * Y_73
833. Removal of Y in Cell 74: Diffusible Wuschel Inhibitor in Cell 74 [Cell 74] => (nothing)
   rate = dy * Y_74
834. Removal of Y in Cell 75: Diffusible Wuschel Inhibitor in Cell 75 [Cell 75] => (nothing)
   rate = dy * Y_75
835. Removal of Y in Cell 76: Diffusible Wuschel Inhibitor in Cell 76 [Cell 76] => (nothing)
   rate = dy * Y_76
836. Removal of Y in Cell 77: Diffusible Wuschel Inhibitor in Cell 77 [Cell 77] => (nothing)
   rate = dy * Y_77
837. Removal of Y in Cell 78: Diffusible Wuschel Inhibitor in Cell 78 [Cell 78] => (nothing)
   rate = dy * Y_78
838. Removal of Y in Cell 79: Diffusible Wuschel Inhibitor in Cell 79 [Cell 79] => (nothing)
   rate = dy * Y_79
839. Removal of Y in Cell 80: Diffusible Wuschel Inhibitor in Cell 80 [Cell 80] => (nothing)
   rate = dy * Y_80
840. Removal of Y in Cell 81: Diffusible Wuschel Inhibitor in Cell 81 [Cell 81] => (nothing)
   rate = dy * Y_81
841. Removal of Y in Cell 82: Diffusible Wuschel Inhibitor in Cell 82 [Cell 82] => (nothing)
   rate = dy * Y_82
842. Removal of Y in Cell 83: Diffusible Wuschel Inhibitor in Cell 83 [Cell 83] => (nothing)
   rate = dy * Y_83
843. Removal of Y in Cell 84: Diffusible Wuschel Inhibitor in Cell 84 [Cell 84] => (nothing)
   rate = dy * Y_84
844. Removal of Y in Cell 85: Diffusible Wuschel Inhibitor in Cell 85 [Cell 85] => (nothing)
   rate = dy * Y_85
845. Removal of Y in Cell 86: Diffusible Wuschel Inhibitor in Cell 86 [Cell 86] => (nothing)
   rate = dy * Y_86
846. Removal of Y in Cell 87: Diffusible Wuschel Inhibitor in Cell 87 [Cell 87] => (nothing)
   rate = dy * Y_87
847. Removal of Y in Cell 88: Diffusible Wuschel Inhibitor in Cell 88 [Cell 88] => (nothing)
   rate = dy * Y_88
848. Removal of Y in Cell 89: Diffusible Wuschel Inhibitor in Cell 89 [Cell 89] => (nothing)
   rate = dy * Y_89
849. Removal of Y in Cell 90: Diffusible Wuschel Inhibitor in Cell 90 [Cell 90] => (nothing)
   rate = dy * Y_90
850. Removal of Y in Cell 91: Diffusible Wuschel Inhibitor in Cell 91 [Cell 91] => (nothing)
   rate = dy * Y_91
851. Removal of Y in Cell 92: Diffusible Wuschel Inhibitor in Cell 92 [Cell 92] => (nothing)
   rate = dy * Y_92
852. Removal of Y in Cell 93: Diffusible Wuschel Inhibitor in Cell 93 [Cell 93] => (nothing)
   rate = dy * Y_93
853. Removal of Y in Cell 94: Diffusible Wuschel Inhibitor in Cell 94 [Cell 94] => (nothing)
   rate = dy * Y_94
854. Removal of Y in Cell 95: Diffusible Wuschel Inhibitor in Cell 95 [Cell 95] => (nothing)
   rate = dy * Y_95
855. Removal of Y in Cell 96: Diffusible Wuschel Inhibitor in Cell 96 [Cell 96] => (nothing)
   rate = dy * Y_96
856. Removal of Y in Cell 97: Diffusible Wuschel Inhibitor in Cell 97 [Cell 97] => (nothing)
   rate = dy * Y_97
857. Removal of Y in Cell 98: Diffusible Wuschel Inhibitor in Cell 98 [Cell 98] => (nothing)
   rate = dy * Y_98
858. Removal of Y in Cell 99: Diffusible Wuschel Inhibitor in Cell 99 [Cell 99] => (nothing)
   rate = dy * Y_99
859. Removal of Y in Cell 100: Diffusible Wuschel Inhibitor in Cell 100 [Cell 100] => (nothing)
   rate = dy * Y_100
860. Removal of Y in Cell 101: Diffusible Wuschel Inhibitor in Cell 101 [Cell 101] => (nothing)
   rate = dy * Y_101
861. Removal of Y in Cell 102: Diffusible Wuschel Inhibitor in Cell 102 [Cell 102] => (nothing)
   rate = dy * Y_102
862. Removal of Y in Cell 103: Diffusible Wuschel Inhibitor in Cell 103 [Cell 103] => (nothing)
   rate = dy * Y_103
863. Removal of Y in Cell 104: Diffusible Wuschel Inhibitor in Cell 104 [Cell 104] => (nothing)
   rate = dy * Y_104
864. Removal of Y in Cell 105: Diffusible Wuschel Inhibitor in Cell 105 [Cell 105] => (nothing)
   rate = dy * Y_105
865. Removal of Y in Cell 106: Diffusible Wuschel Inhibitor in Cell 106 [Cell 106] => (nothing)
   rate = dy * Y_106
866. Removal of Y in Cell 107: Diffusible Wuschel Inhibitor in Cell 107 [Cell 107] => (nothing)
   rate = dy * Y_107
867. Removal of Y in Cell 108: Diffusible Wuschel Inhibitor in Cell 108 [Cell 108] => (nothing)
   rate = dy * Y_108
868. Removal of Y in Cell 109: Diffusible Wuschel Inhibitor in Cell 109 [Cell 109] => (nothing)
   rate = dy * Y_109
869. Removal of Y in Cell 110: Diffusible Wuschel Inhibitor in Cell 110 [Cell 110] => (nothing)
   rate = dy * Y_110
870. Removal of Y in Cell 111: Diffusible Wuschel Inhibitor in Cell 111 [Cell 111] => (nothing)
   rate = dy * Y_111
871. Removal of Y in Cell 112: Diffusible Wuschel Inhibitor in Cell 112 [Cell 112] => (nothing)
   rate = dy * Y_112
872. Removal of Y in Cell 113: Diffusible Wuschel Inhibitor in Cell 113 [Cell 113] => (nothing)
   rate = dy * Y_113
873. Removal of Y in Cell 114: Diffusible Wuschel Inhibitor in Cell 114 [Cell 114] => (nothing)
   rate = dy * Y_114
874. Removal of Y in Cell 115: Diffusible Wuschel Inhibitor in Cell 115 [Cell 115] => (nothing)
   rate = dy * Y_115
875. Removal of Y in Cell 116: Diffusible Wuschel Inhibitor in Cell 116 [Cell 116] => (nothing)
   rate = dy * Y_116
876. Removal of Y in Cell 117: Diffusible Wuschel Inhibitor in Cell 117 [Cell 117] => (nothing)
   rate = dy * Y_117
877. Removal of Y in Cell 118: Diffusible Wuschel Inhibitor in Cell 118 [Cell 118] => (nothing)
   rate = dy * Y_118
878. Removal of Y in Cell 119: Diffusible Wuschel Inhibitor in Cell 119 [Cell 119] => (nothing)
   rate = dy * Y_119
879. Removal of Y in Cell 120: Diffusible Wuschel Inhibitor in Cell 120 [Cell 120] => (nothing)
   rate = dy * Y_120
880. Removal of Y in Cell 121: Diffusible Wuschel Inhibitor in Cell 121 [Cell 121] => (nothing)
   rate = dy * Y_121
881. Removal of Y in Cell 122: Diffusible Wuschel Inhibitor in Cell 122 [Cell 122] => (nothing)
   rate = dy * Y_122
882. Removal of Y in Cell 123: Diffusible Wuschel Inhibitor in Cell 123 [Cell 123] => (nothing)
   rate = dy * Y_123
883. Removal of Y in Cell 124: Diffusible Wuschel Inhibitor in Cell 124 [Cell 124] => (nothing)
   rate = dy * Y_124
884. Removal of Y in Cell 125: Diffusible Wuschel Inhibitor in Cell 125 [Cell 125] => (nothing)
   rate = dy * Y_125
885. Removal of Y in Cell 126: Diffusible Wuschel Inhibitor in Cell 126 [Cell 126] => (nothing)
   rate = dy * Y_126
886. Removal of Y in Cell 127: Diffusible Wuschel Inhibitor in Cell 127 [Cell 127] => (nothing)
   rate = dy * Y_127
887. Removal of Y in Cell 128: Diffusible Wuschel Inhibitor in Cell 128 [Cell 128] => (nothing)
   rate = dy * Y_128
888. Removal of Y in Cell 129: Diffusible Wuschel Inhibitor in Cell 129 [Cell 129] => (nothing)
   rate = dy * Y_129
889. Removal of Y in Cell 130: Diffusible Wuschel Inhibitor in Cell 130 [Cell 130] => (nothing)
   rate = dy * Y_130
890. Removal of Y in Cell 131: Diffusible Wuschel Inhibitor in Cell 131 [Cell 131] => (nothing)
   rate = dy * Y_131
891. Removal of Y in Cell 132: Diffusible Wuschel Inhibitor in Cell 132 [Cell 132] => (nothing)
   rate = dy * Y_132
892. Removal of Y in Cell 133: Diffusible Wuschel Inhibitor in Cell 133 [Cell 133] => (nothing)
   rate = dy * Y_133
893. Removal of Y in Cell 134: Diffusible Wuschel Inhibitor in Cell 134 [Cell 134] => (nothing)
   rate = dy * Y_134
894. Removal of Y in Cell 135: Diffusible Wuschel Inhibitor in Cell 135 [Cell 135] => (nothing)
   rate = dy * Y_135
895. Removal of Y in Cell 136: Diffusible Wuschel Inhibitor in Cell 136 [Cell 136] => (nothing)
   rate = dy * Y_136
896. Removal of Y in Cell 137: Diffusible Wuschel Inhibitor in Cell 137 [Cell 137] => (nothing)
   rate = dy * Y_137
897. Removal of Y in Cell 138: Diffusible Wuschel Inhibitor in Cell 138 [Cell 138] => (nothing)
   rate = dy * Y_138
898. Removal of Y in Cell 139: Diffusible Wuschel Inhibitor in Cell 139 [Cell 139] => (nothing)
   rate = dy * Y_139
899. Removal of Y in Cell 140: Diffusible Wuschel Inhibitor in Cell 140 [Cell 140] => (nothing)
   rate = dy * Y_140
900. Removal of Y in Cell 141: Diffusible Wuschel Inhibitor in Cell 141 [Cell 141] => (nothing)
   rate = dy * Y_141
901. Removal of Y in Cell 142: Diffusible Wuschel Inhibitor in Cell 142 [Cell 142] => (nothing)
   rate = dy * Y_142
902. Removal of Y in Cell 143: Diffusible Wuschel Inhibitor in Cell 143 [Cell 143] => (nothing)
   rate = dy * Y_143
903. Removal of Y in Cell 144: Diffusible Wuschel Inhibitor in Cell 144 [Cell 144] => (nothing)
   rate = dy * Y_144
904. Removal of Y in Cell 145: Diffusible Wuschel Inhibitor in Cell 145 [Cell 145] => (nothing)
   rate = dy * Y_145
905. Removal of Y in Cell 146: Diffusible Wuschel Inhibitor in Cell 146 [Cell 146] => (nothing)
   rate = dy * Y_146
906. Removal of Y in Cell 147: Diffusible Wuschel Inhibitor in Cell 147 [Cell 147] => (nothing)
   rate = dy * Y_147
907. Removal of Y in Cell 148: Diffusible Wuschel Inhibitor in Cell 148 [Cell 148] => (nothing)
   rate = dy * Y_148
908. Removal of Y in Cell 149: Diffusible Wuschel Inhibitor in Cell 149 [Cell 149] => (nothing)
   rate = dy * Y_149
909. Removal of Y in Cell 150: Diffusible Wuschel Inhibitor in Cell 150 [Cell 150] => (nothing)
   rate = dy * Y_150
910. Removal of Y in Cell 151: Diffusible Wuschel Inhibitor in Cell 151 [Cell 151] => (nothing)
   rate = dy * Y_151
911. Removal of Y in Cell 152: Diffusible Wuschel Inhibitor in Cell 152 [Cell 152] => (nothing)
   rate = dy * Y_152
912. Removal of Y in Cell 153: Diffusible Wuschel Inhibitor in Cell 153 [Cell 153] => (nothing)
   rate = dy * Y_153
913. Removal of Y in Cell 154: Diffusible Wuschel Inhibitor in Cell 154 [Cell 154] => (nothing)
   rate = dy * Y_154
914. Removal of Y in Cell 155: Diffusible Wuschel Inhibitor in Cell 155 [Cell 155] => (nothing)
   rate = dy * Y_155
915. Removal of Y in Cell 156: Diffusible Wuschel Inhibitor in Cell 156 [Cell 156] => (nothing)
   rate = dy * Y_156
916. Removal of Y in Cell 157: Diffusible Wuschel Inhibitor in Cell 157 [Cell 157] => (nothing)
   rate = dy * Y_157
917. Removal of Y in Cell 158: Diffusible Wuschel Inhibitor in Cell 158 [Cell 158] => (nothing)
   rate = dy * Y_158
918. Removal of Y in Cell 159: Diffusible Wuschel Inhibitor in Cell 159 [Cell 159] => (nothing)
   rate = dy * Y_159
919. Removal of Y in Cell 160: Diffusible Wuschel Inhibitor in Cell 160 [Cell 160] => (nothing)
   rate = dy * Y_160
920. Removal of Y in Cell 161: Diffusible Wuschel Inhibitor in Cell 161 [Cell 161] => (nothing)
   rate = dy * Y_161
921. Removal of Y in Cell 162: Diffusible Wuschel Inhibitor in Cell 162 [Cell 162] => (nothing)
   rate = dy * Y_162
922. Removal of Y in Cell 163: Diffusible Wuschel Inhibitor in Cell 163 [Cell 163] => (nothing)
   rate = dy * Y_163
923. Removal of Y in Cell 164: Diffusible Wuschel Inhibitor in Cell 164 [Cell 164] => (nothing)
   rate = dy * Y_164
924. Removal of Y in Cell 165: Diffusible Wuschel Inhibitor in Cell 165 [Cell 165] => (nothing)
   rate = dy * Y_165
925. Removal of Y in Cell 166: Diffusible Wuschel Inhibitor in Cell 166 [Cell 166] => (nothing)
   rate = dy * Y_166
926. Removal of Y in Cell 167: Diffusible Wuschel Inhibitor in Cell 167 [Cell 167] => (nothing)
   rate = dy * Y_167
927. Removal of Y in Cell 168: Diffusible Wuschel Inhibitor in Cell 168 [Cell 168] => (nothing)
   rate = dy * Y_168
928. Removal of Y in Cell 169: Diffusible Wuschel Inhibitor in Cell 169 [Cell 169] => (nothing)
   rate = dy * Y_169
929. Removal of Y in Cell 170: Diffusible Wuschel Inhibitor in Cell 170 [Cell 170] => (nothing)
   rate = dy * Y_170
930. Removal of Y in Cell 171: Diffusible Wuschel Inhibitor in Cell 171 [Cell 171] => (nothing)
   rate = dy * Y_171
931. Removal of Y in Cell 172: Diffusible Wuschel Inhibitor in Cell 172 [Cell 172] => (nothing)
   rate = dy * Y_172
932. Removal of Y in Cell 173: Diffusible Wuschel Inhibitor in Cell 173 [Cell 173] => (nothing)
   rate = dy * Y_173
933. Removal of Y in Cell 174: Diffusible Wuschel Inhibitor in Cell 174 [Cell 174] => (nothing)
   rate = dy * Y_174
934. Removal of Y in Cell 175: Diffusible Wuschel Inhibitor in Cell 175 [Cell 175] => (nothing)
   rate = dy * Y_175
935. Removal of Y in Cell 176: Diffusible Wuschel Inhibitor in Cell 176 [Cell 176] => (nothing)
   rate = dy * Y_176
936. Removal of Y in Cell 177: Diffusible Wuschel Inhibitor in Cell 177 [Cell 177] => (nothing)
   rate = dy * Y_177
937. Removal of Y in Cell 178: Diffusible Wuschel Inhibitor in Cell 178 [Cell 178] => (nothing)
   rate = dy * Y_178
938. Removal of Y in Cell 179: Diffusible Wuschel Inhibitor in Cell 179 [Cell 179] => (nothing)
   rate = dy * Y_179
939. Removal of Y in Cell 180: Diffusible Wuschel Inhibitor in Cell 180 [Cell 180] => (nothing)
   rate = dy * Y_180
940. Removal of Y in Cell 181: Diffusible Wuschel Inhibitor in Cell 181 [Cell 181] => (nothing)
   rate = dy * Y_181
941. Removal of Y in Cell 182: Diffusible Wuschel Inhibitor in Cell 182 [Cell 182] => (nothing)
   rate = dy * Y_182
942. Removal of Y in Cell 183: Diffusible Wuschel Inhibitor in Cell 183 [Cell 183] => (nothing)
   rate = dy * Y_183
943. Removal of Y in Cell 184: Diffusible Wuschel Inhibitor in Cell 184 [Cell 184] => (nothing)
   rate = dy * Y_184
944. Removal of Y in Cell 185: Diffusible Wuschel Inhibitor in Cell 185 [Cell 185] => (nothing)
   rate = dy * Y_185
945. Removal of Y in Cell 186: Diffusible Wuschel Inhibitor in Cell 186 [Cell 186] => (nothing)
   rate = dy * Y_186
946. Removal of Y in Cell 187: Diffusible Wuschel Inhibitor in Cell 187 [Cell 187] => (nothing)
   rate = dy * Y_187
947. Removal of Y in Cell 188: Diffusible Wuschel Inhibitor in Cell 188 [Cell 188] => (nothing)
   rate = dy * Y_188
948. Removal of Y in Cell 189: Diffusible Wuschel Inhibitor in Cell 189 [Cell 189] => (nothing)
   rate = dy * Y_189
949. Removal of Y in Cell 190: Diffusible Wuschel Inhibitor in Cell 190 [Cell 190] => (nothing)
   rate = dy * Y_190
950. Removal of Y in Cell 191: Diffusible Wuschel Inhibitor in Cell 191 [Cell 191] => (nothing)
   rate = dy * Y_191
951. Removal of Y in Cell 192: Diffusible Wuschel Inhibitor in Cell 192 [Cell 192] => (nothing)
   rate = dy * Y_192
952. Removal of Y in Cell 193: Diffusible Wuschel Inhibitor in Cell 193 [Cell 193] => (nothing)
   rate = dy * Y_193
953. Removal of Y in Cell 194: Diffusible Wuschel Inhibitor in Cell 194 [Cell 194] => (nothing)
   rate = dy * Y_194
954. Removal of Y in Cell 195: Diffusible Wuschel Inhibitor in Cell 195 [Cell 195] => (nothing)
   rate = dy * Y_195
955. Removal of Y in Cell 196: Diffusible Wuschel Inhibitor in Cell 196 [Cell 196] => (nothing)
   rate = dy * Y_196
956. Removal of Y in Cell 197: Diffusible Wuschel Inhibitor in Cell 197 [Cell 197] => (nothing)
   rate = dy * Y_197
957. Removal of Y in Cell 198: Diffusible Wuschel Inhibitor in Cell 198 [Cell 198] => (nothing)
   rate = dy * Y_198
958. Removal of Y in Cell 199: Diffusible Wuschel Inhibitor in Cell 199 [Cell 199] => (nothing)
   rate = dy * Y_199
959. Removal of Y in Cell 200: Diffusible Wuschel Inhibitor in Cell 200 [Cell 200] => (nothing)
   rate = dy * Y_200
960. Removal of Y in Cell 201: Diffusible Wuschel Inhibitor in Cell 201 [Cell 201] => (nothing)
   rate = dy * Y_201
961. Removal of Y in Cell 202: Diffusible Wuschel Inhibitor in Cell 202 [Cell 202] => (nothing)
   rate = dy * Y_202
962. Removal of Y in Cell 203: Diffusible Wuschel Inhibitor in Cell 203 [Cell 203] => (nothing)
   rate = dy * Y_203
963. Removal of Y in Cell 204: Diffusible Wuschel Inhibitor in Cell 204 [Cell 204] => (nothing)
   rate = dy * Y_204
964. Removal of Y in Cell 205: Diffusible Wuschel Inhibitor in Cell 205 [Cell 205] => (nothing)
   rate = dy * Y_205
965. Removal of Y in Cell 206: Diffusible Wuschel Inhibitor in Cell 206 [Cell 206] => (nothing)
   rate = dy * Y_206
966. Removal of Y in Cell 207: Diffusible Wuschel Inhibitor in Cell 207 [Cell 207] => (nothing)
   rate = dy * Y_207
967. Removal of Y in Cell 208: Diffusible Wuschel Inhibitor in Cell 208 [Cell 208] => (nothing)
   rate = dy * Y_208
968. Removal of Y in Cell 209: Diffusible Wuschel Inhibitor in Cell 209 [Cell 209] => (nothing)
   rate = dy * Y_209
969. Removal of Y in Cell 210: Diffusible Wuschel Inhibitor in Cell 210 [Cell 210] => (nothing)
   rate = dy * Y_210
970. Removal of Y in Cell 211: Diffusible Wuschel Inhibitor in Cell 211 [Cell 211] => (nothing)
   rate = dy * Y_211
971. Removal of Y in Cell 212: Diffusible Wuschel Inhibitor in Cell 212 [Cell 212] => (nothing)
   rate = dy * Y_212
972. Removal of Y in Cell 213: Diffusible Wuschel Inhibitor in Cell 213 [Cell 213] => (nothing)
   rate = dy * Y_213
973. Removal of Y in Cell 214: Diffusible Wuschel Inhibitor in Cell 214 [Cell 214] => (nothing)
   rate = dy * Y_214
974. Removal of Y in Cell 215: Diffusible Wuschel Inhibitor in Cell 215 [Cell 215] => (nothing)
   rate = dy * Y_215
975. Removal of Y in Cell 216: Diffusible Wuschel Inhibitor in Cell 216 [Cell 216] => (nothing)
   rate = dy * Y_216
976. Removal of Y in Cell 217: Diffusible Wuschel Inhibitor in Cell 217 [Cell 217] => (nothing)
   rate = dy * Y_217
977. Removal of Y in Cell 218: Diffusible Wuschel Inhibitor in Cell 218 [Cell 218] => (nothing)
   rate = dy * Y_218
978. Removal of Y in Cell 219: Diffusible Wuschel Inhibitor in Cell 219 [Cell 219] => (nothing)
   rate = dy * Y_219
979. Removal of Y in Cell 220: Diffusible Wuschel Inhibitor in Cell 220 [Cell 220] => (nothing)
   rate = dy * Y_220
980. Removal of Y in Cell 221: Diffusible Wuschel Inhibitor in Cell 221 [Cell 221] => (nothing)
   rate = dy * Y_221
981. Removal of Y in Cell 222: Diffusible Wuschel Inhibitor in Cell 222 [Cell 222] => (nothing)
   rate = dy * Y_222
982. Removal of Y in Cell 223: Diffusible Wuschel Inhibitor in Cell 223 [Cell 223] => (nothing)
   rate = dy * Y_223